perfluorooctane sulfonic acid (part 28 of 39)
Mus musculus, Comparative Toxicogenomics Database, MeSH C076994

- [perfluorooctane sulfonic acid co-treated with Pectins] results in decreased expression of RNF144B mRNA (PMID 36331819)
- [perfluorooctane sulfonic acid co-treated with Cellulose] results in increased expression of RNF145 mRNA (PMID 36331819)
- [perfluorooctane sulfonic acid co-treated with Pectins] results in increased expression of RNF145 mRNA (PMID 36331819)
- [perfluorooctane sulfonic acid co-treated with Cellulose] results in decreased expression of RNF152 mRNA (PMID 36331819)
- [perfluorooctane sulfonic acid co-treated with Cellulose] results in decreased expression of RNF169 mRNA (PMID 36331819)
- [perfluorooctane sulfonic acid co-treated with Pectins] results in decreased expression of RNF169 mRNA (PMID 36331819)
- [perfluorooctane sulfonic acid co-treated with Cellulose] results in increased expression of RNF180 mRNA (PMID 36331819)
- [perfluorooctane sulfonic acid co-treated with Cellulose] results in increased expression of RNF181 mRNA (PMID 36331819)
- [perfluorooctane sulfonic acid co-treated with Inulin] results in increased expression of RNF181 mRNA (PMID 36331819)
- [perfluorooctane sulfonic acid co-treated with Pectins] results in increased expression of RNF181 mRNA (PMID 36331819)
- [perfluorooctane sulfonic acid co-treated with Cellulose] results in decreased expression of RNF19A mRNA (PMID 36331819)
- [perfluorooctane sulfonic acid co-treated with Inulin] results in decreased expression of RNF19A mRNA (PMID 36331819)
- [perfluorooctane sulfonic acid co-treated with Cellulose] results in decreased expression of RNF213 mRNA (PMID 36331819)
- [perfluorooctane sulfonic acid co-treated with Inulin] results in decreased expression of RNF213 mRNA (PMID 36331819)
- [perfluorooctane sulfonic acid co-treated with Pectins] results in decreased expression of RNF213 mRNA (PMID 36331819)
- [perfluorooctane sulfonic acid co-treated with Cellulose] results in decreased expression of RNF216 mRNA (PMID 36331819)
- [perfluorooctane sulfonic acid co-treated with Cellulose] results in decreased expression of RNF217 mRNA (PMID 36331819)
- [perfluorooctane sulfonic acid co-treated with Pectins] results in decreased expression of RNF217 mRNA (PMID 36331819)
- [perfluorooctane sulfonic acid co-treated with Inulin] results in decreased expression of RNF225 mRNA (PMID 36331819)
- [perfluorooctane sulfonic acid co-treated with Inulin] results in decreased expression of RNF39 mRNA (PMID 36331819)
- [perfluorooctane sulfonic acid co-treated with Cellulose] results in decreased expression of RNF4 mRNA (PMID 36331819)
- [perfluorooctane sulfonic acid co-treated with Cellulose] results in decreased expression of RNF43 mRNA (PMID 36331819)
- [perfluorooctane sulfonic acid co-treated with Pectins] results in increased expression of RNPEPL1 mRNA (PMID 36331819)
- [perfluorooctane sulfonic acid co-treated with Cellulose] results in increased expression of RNPS1 mRNA (PMID 36331819)
- [perfluorooctane sulfonic acid co-treated with Cellulose] results in increased expression of ROBO1 mRNA (PMID 36331819)
- [perfluorooctane sulfonic acid co-treated with Pectins] results in increased expression of ROBO1 mRNA (PMID 36331819)
- [perfluorooctane sulfonic acid co-treated with Cellulose] results in increased expression of ROBO4 mRNA (PMID 36331819)
- [perfluorooctane sulfonic acid co-treated with Cellulose] results in increased expression of ROGDI mRNA (PMID 36331819)
- [perfluorooctane sulfonic acid co-treated with Inulin] results in increased expression of ROGDI mRNA (PMID 36331819)
- [perfluorooctane sulfonic acid co-treated with Pectins] results in increased expression of ROGDI mRNA (PMID 36331819)
- [perfluorooctane sulfonic acid co-treated with Cellulose] results in increased expression of ROPN1L mRNA (PMID 36331819)
- [perfluorooctane sulfonic acid co-treated with Inulin] results in increased expression of ROPN1L mRNA (PMID 36331819)
- [perfluorooctane sulfonic acid co-treated with Cellulose] results in decreased expression of RORA mRNA (PMID 36331819)
- [perfluorooctane sulfonic acid co-treated with Pectins] results in increased expression of RORC mRNA (PMID 36331819)
- [perfluorooctane sulfonic acid co-treated with Cellulose] results in increased expression of RPA3 mRNA (PMID 36331819)
- [perfluorooctane sulfonic acid co-treated with Inulin] results in increased expression of RPA3 mRNA (PMID 36331819)
- [perfluorooctane sulfonic acid co-treated with Inulin] results in decreased expression of RPAP1 mRNA (PMID 36331819)
- [perfluorooctane sulfonic acid co-treated with Cellulose] results in increased expression of RPAP2 mRNA (PMID 36331819)
- [perfluorooctane sulfonic acid co-treated with Inulin] results in increased expression of RPAP2 mRNA (PMID 36331819)
- [perfluorooctane sulfonic acid co-treated with Pectins] results in increased expression of RPAP2 mRNA (PMID 36331819)
- [perfluorooctane sulfonic acid co-treated with Inulin] results in decreased expression of RPAP3 mRNA (PMID 36331819)
- [perfluorooctane sulfonic acid co-treated with Cellulose] results in increased expression of RPF2 mRNA (PMID 36331819)
- [perfluorooctane sulfonic acid co-treated with Pectins] results in increased expression of RPGR mRNA (PMID 36331819)
- [perfluorooctane sulfonic acid co-treated with Cellulose] results in increased expression of RPL10 mRNA (PMID 36331819)
- [perfluorooctane sulfonic acid co-treated with Pectins] results in increased expression of RPL10 mRNA (PMID 36331819)
- [perfluorooctane sulfonic acid co-treated with Cellulose] results in increased expression of RPL10A mRNA (PMID 36331819)
- [perfluorooctane sulfonic acid co-treated with Inulin] results in increased expression of RPL10A mRNA (PMID 36331819)
- [perfluorooctane sulfonic acid co-treated with Pectins] results in increased expression of RPL10A mRNA (PMID 36331819)
- [perfluorooctane sulfonic acid co-treated with Cellulose] results in increased expression of RPL11 mRNA (PMID 36331819)
- [perfluorooctane sulfonic acid co-treated with Pectins] results in increased expression of RPL11 mRNA (PMID 36331819)
- [perfluorooctane sulfonic acid co-treated with Cellulose] results in increased expression of RPL12 mRNA (PMID 36331819)
- [perfluorooctane sulfonic acid co-treated with Inulin] results in increased expression of RPL12 mRNA (PMID 36331819)
- [perfluorooctane sulfonic acid co-treated with Pectins] results in increased expression of RPL12 mRNA (PMID 36331819)
- [perfluorooctane sulfonic acid co-treated with Cellulose] results in increased expression of RPL13 mRNA (PMID 36331819)
- [perfluorooctane sulfonic acid co-treated with Inulin] results in increased expression of RPL13 mRNA (PMID 36331819)
- [perfluorooctane sulfonic acid co-treated with Pectins] results in increased expression of RPL13 mRNA (PMID 36331819)
- [perfluorooctane sulfonic acid co-treated with Cellulose] results in increased expression of RPL13A mRNA (PMID 36331819)
- [perfluorooctane sulfonic acid co-treated with Cellulose] results in increased expression of RPL14 mRNA (PMID 36331819)
- [perfluorooctane sulfonic acid co-treated with Pectins] results in increased expression of RPL14 mRNA (PMID 36331819)
- [perfluorooctane sulfonic acid co-treated with Cellulose] results in increased expression of RPL15 mRNA (PMID 36331819)
- [perfluorooctane sulfonic acid co-treated with Inulin] results in increased expression of RPL15 mRNA (PMID 36331819)
- [perfluorooctane sulfonic acid co-treated with Pectins] results in increased expression of RPL15 mRNA (PMID 36331819)
- [perfluorooctane sulfonic acid co-treated with Cellulose] results in increased expression of RPL17 mRNA (PMID 36331819)
- [perfluorooctane sulfonic acid co-treated with Pectins] results in increased expression of RPL17 mRNA (PMID 36331819)
- [perfluorooctane sulfonic acid co-treated with Cellulose] results in increased expression of RPL18A mRNA (PMID 36331819)
- [perfluorooctane sulfonic acid co-treated with Pectins] results in increased expression of RPL18A mRNA (PMID 36331819)
- [perfluorooctane sulfonic acid co-treated with Cellulose] results in increased expression of RPL19 mRNA (PMID 36331819)
- [perfluorooctane sulfonic acid co-treated with Inulin] results in increased expression of RPL19 mRNA (PMID 36331819)
- [perfluorooctane sulfonic acid co-treated with Pectins] results in increased expression of RPL19 mRNA (PMID 36331819)
- [perfluorooctane sulfonic acid co-treated with Pectins] results in increased expression of RPL19-PS11 mRNA (PMID 36331819)
- [perfluorooctane sulfonic acid co-treated with Cellulose] results in increased expression of RPL21 mRNA (PMID 36331819)
- [perfluorooctane sulfonic acid co-treated with Inulin] results in increased expression of RPL21 mRNA (PMID 36331819)
- [perfluorooctane sulfonic acid co-treated with Cellulose] results in increased expression of RPL22 mRNA (PMID 36331819)
- [perfluorooctane sulfonic acid co-treated with Inulin] results in increased expression of RPL22 mRNA (PMID 36331819)
- [perfluorooctane sulfonic acid co-treated with Pectins] results in increased expression of RPL22 mRNA (PMID 36331819)
- [perfluorooctane sulfonic acid co-treated with Cellulose] results in increased expression of RPL22L1 mRNA (PMID 36331819)
- [perfluorooctane sulfonic acid co-treated with Cellulose] results in increased expression of RPL23 mRNA (PMID 36331819)
- [perfluorooctane sulfonic acid co-treated with Cellulose] results in increased expression of RPL23A mRNA (PMID 36331819)
- [perfluorooctane sulfonic acid co-treated with Inulin] results in increased expression of RPL23A mRNA (PMID 36331819)
- [perfluorooctane sulfonic acid co-treated with Pectins] results in increased expression of RPL23A mRNA (PMID 36331819)
- [perfluorooctane sulfonic acid co-treated with Cellulose] results in increased expression of RPL23A-PS3 mRNA (PMID 36331819)
- [perfluorooctane sulfonic acid co-treated with Cellulose] results in increased expression of RPL26 mRNA (PMID 36331819)
- [perfluorooctane sulfonic acid co-treated with Pectins] results in increased expression of RPL26 mRNA (PMID 36331819)
- [perfluorooctane sulfonic acid co-treated with Cellulose] results in increased expression of RPL27 mRNA (PMID 36331819)
- [perfluorooctane sulfonic acid co-treated with Pectins] results in increased expression of RPL27 mRNA (PMID 36331819)
- [perfluorooctane sulfonic acid co-treated with Cellulose] results in increased expression of RPL27A mRNA (PMID 36331819)
- [perfluorooctane sulfonic acid co-treated with Cellulose] results in increased expression of RPL28 mRNA (PMID 36331819)
- [perfluorooctane sulfonic acid co-treated with Pectins] results in increased expression of RPL28 mRNA (PMID 36331819)
- [perfluorooctane sulfonic acid co-treated with Cellulose] results in increased expression of RPL29 mRNA (PMID 36331819)
- [perfluorooctane sulfonic acid co-treated with Cellulose] results in increased expression of RPL29-PS2 mRNA (PMID 36331819)
- [perfluorooctane sulfonic acid co-treated with Cellulose] results in increased expression of RPL3 mRNA (PMID 36331819)
- [perfluorooctane sulfonic acid co-treated with Cellulose] results in increased expression of RPL30 mRNA (PMID 36331819)
- [perfluorooctane sulfonic acid co-treated with Cellulose] results in increased expression of RPL31 mRNA (PMID 36331819)
- [perfluorooctane sulfonic acid co-treated with Pectins] results in increased expression of RPL31 mRNA (PMID 36331819)
- [perfluorooctane sulfonic acid co-treated with Cellulose] results in increased expression of RPL31-PS8 mRNA (PMID 36331819)
- [perfluorooctane sulfonic acid co-treated with Pectins] results in increased expression of RPL31-PS8 mRNA (PMID 36331819)
- [perfluorooctane sulfonic acid co-treated with Cellulose] results in increased expression of RPL32 mRNA (PMID 36331819)
- [perfluorooctane sulfonic acid co-treated with Inulin] results in increased expression of RPL32 mRNA (PMID 36331819)
- [perfluorooctane sulfonic acid co-treated with Pectins] results in increased expression of RPL32 mRNA (PMID 36331819)
- [perfluorooctane sulfonic acid co-treated with Cellulose] results in increased expression of RPL34 mRNA (PMID 36331819)
- [perfluorooctane sulfonic acid co-treated with Cellulose] results in increased expression of RPL35 mRNA (PMID 36331819)
- [perfluorooctane sulfonic acid co-treated with Inulin] results in increased expression of RPL35 mRNA (PMID 36331819)
- [perfluorooctane sulfonic acid co-treated with Pectins] results in increased expression of RPL35 mRNA (PMID 36331819)
- [perfluorooctane sulfonic acid co-treated with Cellulose] results in increased expression of RPL36 mRNA (PMID 36331819)
- [perfluorooctane sulfonic acid co-treated with Inulin] results in increased expression of RPL36 mRNA (PMID 36331819)
- [perfluorooctane sulfonic acid co-treated with Pectins] results in increased expression of RPL36 mRNA (PMID 36331819)
- [perfluorooctane sulfonic acid co-treated with Cellulose] results in increased expression of RPL36A mRNA (PMID 36331819)
- [perfluorooctane sulfonic acid co-treated with Inulin] results in increased expression of RPL36A mRNA (PMID 36331819)
- [perfluorooctane sulfonic acid co-treated with Pectins] results in increased expression of RPL36A mRNA (PMID 36331819)
- [perfluorooctane sulfonic acid co-treated with Cellulose] results in increased expression of RPL37 mRNA (PMID 36331819)
- [perfluorooctane sulfonic acid co-treated with Cellulose] results in increased expression of RPL37A mRNA (PMID 36331819)
- [perfluorooctane sulfonic acid co-treated with Cellulose] results in increased expression of RPL38-PS2 mRNA (PMID 36331819)
- [perfluorooctane sulfonic acid co-treated with Cellulose] results in increased expression of RPL39 mRNA (PMID 36331819)
- [perfluorooctane sulfonic acid co-treated with Cellulose] results in increased expression of RPL39-PS1 mRNA (PMID 36331819)
- [perfluorooctane sulfonic acid co-treated with Cellulose] results in increased expression of RPL4 mRNA (PMID 36331819)
- [perfluorooctane sulfonic acid co-treated with Cellulose] results in increased expression of RPL6 mRNA (PMID 36331819)
- [perfluorooctane sulfonic acid co-treated with Cellulose] results in increased expression of RPL7 mRNA (PMID 36331819)
- [perfluorooctane sulfonic acid co-treated with Cellulose] results in increased expression of RPL7A mRNA (PMID 36331819)
- [perfluorooctane sulfonic acid co-treated with Inulin] results in increased expression of RPL7A-PS10 mRNA (PMID 36331819)
- [perfluorooctane sulfonic acid co-treated with Cellulose] results in increased expression of RPLP0 mRNA (PMID 36331819)
- [perfluorooctane sulfonic acid co-treated with Inulin] results in increased expression of RPLP0 mRNA (PMID 36331819)
- [perfluorooctane sulfonic acid co-treated with Cellulose] results in increased expression of RPLP1 mRNA (PMID 36331819)
- [perfluorooctane sulfonic acid co-treated with Inulin] results in increased expression of RPLP1 mRNA (PMID 36331819)
- [perfluorooctane sulfonic acid co-treated with Pectins] results in increased expression of RPLP1 mRNA (PMID 36331819)
- [perfluorooctane sulfonic acid co-treated with Cellulose] results in increased expression of RPLP2 mRNA (PMID 36331819)
- [perfluorooctane sulfonic acid co-treated with Pectins] results in increased expression of RPLP2 mRNA (PMID 36331819)
- [perfluorooctane sulfonic acid co-treated with Cellulose] results in decreased expression of RPN1 mRNA (PMID 36331819)
- [perfluorooctane sulfonic acid co-treated with Pectins] results in decreased expression of RPN1 mRNA (PMID 36331819)
- [perfluorooctane sulfonic acid co-treated with Pectins] results in increased expression of RPP38 mRNA (PMID 36331819)
- [perfluorooctane sulfonic acid co-treated with Cellulose] results in increased expression of RPP40 mRNA (PMID 36331819)
- [perfluorooctane sulfonic acid co-treated with Cellulose] results in decreased expression of RPRD1B mRNA (PMID 36331819)
- [perfluorooctane sulfonic acid co-treated with Cellulose] results in increased expression of RPS11 mRNA (PMID 36331819)
- [perfluorooctane sulfonic acid co-treated with Pectins] results in increased expression of RPS11 mRNA (PMID 36331819)
- [perfluorooctane sulfonic acid co-treated with Cellulose] results in increased expression of RPS12 mRNA (PMID 36331819)
- [perfluorooctane sulfonic acid co-treated with Pectins] results in increased expression of RPS12 mRNA (PMID 36331819)
- [perfluorooctane sulfonic acid co-treated with Cellulose] results in increased expression of RPS12-PS3 mRNA (PMID 36331819)
- [perfluorooctane sulfonic acid co-treated with Cellulose] results in increased expression of RPS13 mRNA (PMID 36331819)
- [perfluorooctane sulfonic acid co-treated with Pectins] results in increased expression of RPS13 mRNA (PMID 36331819)
- [perfluorooctane sulfonic acid co-treated with Cellulose] results in increased expression of RPS14 mRNA (PMID 36331819)
- [perfluorooctane sulfonic acid co-treated with Pectins] results in increased expression of RPS14 mRNA (PMID 36331819)
- [perfluorooctane sulfonic acid co-treated with Cellulose] results in increased expression of RPS15 mRNA (PMID 36331819)
- [perfluorooctane sulfonic acid co-treated with Inulin] results in increased expression of RPS15 mRNA (PMID 36331819)
- [perfluorooctane sulfonic acid co-treated with Pectins] results in increased expression of RPS15 mRNA (PMID 36331819)
- [perfluorooctane sulfonic acid co-treated with Cellulose] results in increased expression of RPS15A mRNA (PMID 36331819)
- [perfluorooctane sulfonic acid co-treated with Cellulose] results in increased expression of RPS16 mRNA (PMID 36331819)
- [perfluorooctane sulfonic acid co-treated with Pectins] results in increased expression of RPS16-PS2 mRNA (PMID 36331819)
- [perfluorooctane sulfonic acid co-treated with Cellulose] results in increased expression of RPS17 mRNA (PMID 36331819)
- [perfluorooctane sulfonic acid co-treated with Inulin] results in increased expression of RPS17 mRNA (PMID 36331819)
- [perfluorooctane sulfonic acid co-treated with Pectins] results in increased expression of RPS17 mRNA (PMID 36331819)
- [perfluorooctane sulfonic acid co-treated with Cellulose] results in increased expression of RPS18 mRNA (PMID 36331819)
- [perfluorooctane sulfonic acid co-treated with Pectins] results in increased expression of RPS18 mRNA (PMID 36331819)
- [perfluorooctane sulfonic acid co-treated with Pectins] results in increased expression of RPS18-PS3 mRNA (PMID 36331819)
- [perfluorooctane sulfonic acid co-treated with Cellulose] results in increased expression of RPS19 mRNA (PMID 36331819)
- [perfluorooctane sulfonic acid co-treated with Pectins] results in increased expression of RPS19 mRNA (PMID 36331819)
- [perfluorooctane sulfonic acid co-treated with Cellulose] results in increased expression of RPS2 mRNA (PMID 36331819)
- [Dietary Fats co-treated with perfluorooctane sulfonic acid] results in decreased expression of RPS20 mRNA (PMID 33483757)
- [perfluorooctane sulfonic acid co-treated with Cellulose] results in increased expression of RPS20 mRNA (PMID 36331819)
- [perfluorooctane sulfonic acid co-treated with Pectins] results in increased expression of RPS20 mRNA (PMID 36331819)
- [perfluorooctane sulfonic acid co-treated with Cellulose] results in increased expression of RPS23 mRNA (PMID 36331819)
- [perfluorooctane sulfonic acid co-treated with Cellulose] results in increased expression of RPS24 mRNA (PMID 36331819)
- [perfluorooctane sulfonic acid co-treated with Pectins] results in increased expression of RPS24 mRNA (PMID 36331819)
- [perfluorooctane sulfonic acid co-treated with Cellulose] results in increased expression of RPS25 mRNA (PMID 36331819)
- [perfluorooctane sulfonic acid co-treated with Pectins] results in increased expression of RPS25 mRNA (PMID 36331819)
- [perfluorooctane sulfonic acid co-treated with Cellulose] results in increased expression of RPS26 mRNA (PMID 36331819)
- [perfluorooctane sulfonic acid co-treated with Pectins] results in increased expression of RPS26 mRNA (PMID 36331819)
- [perfluorooctane sulfonic acid co-treated with Cellulose] results in increased expression of RPS26-PS1 mRNA (PMID 36331819)
- [perfluorooctane sulfonic acid co-treated with Cellulose] results in increased expression of RPS27A mRNA (PMID 36331819)
- [perfluorooctane sulfonic acid co-treated with Pectins] results in increased expression of RPS27A mRNA (PMID 36331819)
- [perfluorooctane sulfonic acid co-treated with Cellulose] results in increased expression of RPS27L mRNA (PMID 36331819)
- [perfluorooctane sulfonic acid co-treated with Pectins] results in increased expression of RPS27L mRNA (PMID 36331819)
- [perfluorooctane sulfonic acid co-treated with Cellulose] results in increased expression of RPS4X mRNA (PMID 36331819)
- [perfluorooctane sulfonic acid co-treated with Cellulose] results in increased expression of RPS5 mRNA (PMID 36331819)
- [perfluorooctane sulfonic acid co-treated with Pectins] results in increased expression of RPS5 mRNA (PMID 36331819)
- [perfluorooctane sulfonic acid co-treated with Cellulose] results in increased expression of RPS6KA1 mRNA (PMID 36331819)
- [perfluorooctane sulfonic acid co-treated with Inulin] results in increased expression of RPS6KA1 mRNA (PMID 36331819)
- [perfluorooctane sulfonic acid co-treated with Inulin] results in decreased expression of RPS6KA3 mRNA (PMID 36331819)
- [perfluorooctane sulfonic acid co-treated with Cellulose] results in increased expression of RPS6KA6 mRNA (PMID 36331819)
- [perfluorooctane sulfonic acid co-treated with Cellulose] results in increased expression of RPS7 mRNA (PMID 36331819)
- [perfluorooctane sulfonic acid co-treated with Pectins] results in increased expression of RPS7 mRNA (PMID 36331819)
- [perfluorooctane sulfonic acid co-treated with Cellulose] results in increased expression of RPS8 mRNA (PMID 36331819)
- [perfluorooctane sulfonic acid co-treated with Cellulose] results in increased expression of RPS9 mRNA (PMID 36331819)
- [perfluorooctane sulfonic acid co-treated with Pectins] results in increased expression of RPS9 mRNA (PMID 36331819)
- [perfluorooctane sulfonic acid co-treated with Cellulose] results in increased expression of RPSA mRNA (PMID 36331819)
- [perfluorooctane sulfonic acid co-treated with Pectins] results in increased expression of RPSA mRNA (PMID 36331819)
- [perfluorooctane sulfonic acid co-treated with Inulin] results in decreased expression of RRAD mRNA (PMID 36331819)
- [perfluorooctane sulfonic acid co-treated with Inulin] results in decreased expression of RRAGD mRNA (PMID 36331819)
- [perfluorooctane sulfonic acid co-treated with Cellulose] results in increased expression of RRAS mRNA (PMID 36331819)
- [perfluorooctane sulfonic acid co-treated with Inulin] results in increased expression of RRAS mRNA (PMID 36331819)
- [perfluorooctane sulfonic acid co-treated with Pectins] results in increased expression of RRAS mRNA (PMID 36331819)
- [perfluorooctane sulfonic acid co-treated with Cellulose] results in decreased expression of RRBP1 mRNA (PMID 36331819)
- [perfluorooctane sulfonic acid co-treated with Pectins] results in decreased expression of RRBP1 mRNA (PMID 36331819)
- [perfluorooctane sulfonic acid co-treated with Cellulose] results in decreased expression of RREB1 mRNA (PMID 36331819)
- [perfluorooctane sulfonic acid co-treated with Inulin] results in decreased expression of RREB1 mRNA (PMID 36331819)
- [perfluorooctane sulfonic acid co-treated with Cellulose] results in increased expression of RRM2B mRNA (PMID 36331819)
- [perfluorooctane sulfonic acid co-treated with Inulin] results in increased expression of RRM2B mRNA (PMID 36331819)
- [perfluorooctane sulfonic acid co-treated with Pectins] results in increased expression of RRM2B mRNA (PMID 36331819)
- [perfluorooctane sulfonic acid co-treated with Inulin] results in decreased expression of RRP36 mRNA (PMID 36331819)
- [perfluorooctane sulfonic acid co-treated with Cellulose] results in decreased expression of RSAD2 mRNA (PMID 36331819)
- [perfluorooctane sulfonic acid co-treated with Pectins] results in decreased expression of RSAD2 mRNA (PMID 36331819)
- [perfluorooctane sulfonic acid co-treated with Inulin] results in decreased expression of RSBN1 mRNA (PMID 36331819)
- [perfluorooctane sulfonic acid co-treated with Cellulose] results in increased expression of RSL1D1 mRNA (PMID 36331819)
- [perfluorooctane sulfonic acid co-treated with Inulin] results in increased expression of RSL1D1 mRNA (PMID 36331819)
- [perfluorooctane sulfonic acid co-treated with Pectins] results in increased expression of RSL1D1 mRNA (PMID 36331819)
- [perfluorooctane sulfonic acid co-treated with Cellulose] results in increased expression of RSPH3B mRNA (PMID 36331819)
- [perfluorooctane sulfonic acid co-treated with Cellulose] results in increased expression of RSPH4A mRNA (PMID 36331819)
- [perfluorooctane sulfonic acid co-treated with Cellulose] results in decreased expression of RSPH9 mRNA (PMID 36331819)
- [perfluorooctane sulfonic acid co-treated with Inulin] results in decreased expression of RSPO3 mRNA (PMID 36331819)
- [perfluorooctane sulfonic acid co-treated with Pectins] results in decreased expression of RSRC2 mRNA (PMID 36331819)
- [perfluorooctane sulfonic acid co-treated with Cellulose] results in decreased expression of RSRP1 mRNA (PMID 36331819)
- [perfluorooctane sulfonic acid co-treated with Inulin] results in decreased expression of RSRP1 mRNA (PMID 36331819)
- [perfluorooctane sulfonic acid co-treated with Pectins] results in decreased expression of RTCB mRNA (PMID 36331819)
- [perfluorooctane sulfonic acid co-treated with Cellulose] results in decreased expression of RTF2 mRNA (PMID 36331819)
- [perfluorooctane sulfonic acid co-treated with Inulin] results in decreased expression of RTL6 mRNA (PMID 36331819)
- [perfluorooctane sulfonic acid co-treated with Cellulose] results in increased expression of RTN3 mRNA (PMID 36331819)
- [perfluorooctane sulfonic acid co-treated with Cellulose] results in increased expression of RTN4 mRNA (PMID 36331819)
- [perfluorooctane sulfonic acid co-treated with Pectins] results in increased expression of RTN4 mRNA (PMID 36331819)
- [perfluorooctane sulfonic acid co-treated with Cellulose] results in decreased expression of RTN4RL1 mRNA (PMID 36331819)
- [perfluorooctane sulfonic acid co-treated with Inulin] results in decreased expression of RTN4RL1 mRNA (PMID 36331819)
- [perfluorooctane sulfonic acid co-treated with Cellulose] results in decreased expression of RTP3 mRNA (PMID 36331819)
- [perfluorooctane sulfonic acid co-treated with Cellulose] results in decreased expression of RTP4 mRNA (PMID 36331819)
- [perfluorooctane sulfonic acid co-treated with Pectins] results in decreased expression of RTP4 mRNA (PMID 36331819)
- [perfluorooctane sulfonic acid co-treated with Cellulose] results in decreased expression of RUFY3 mRNA (PMID 36331819)
- [perfluorooctane sulfonic acid co-treated with Cellulose] results in increased expression of RUFY4 mRNA (PMID 36331819)
- [perfluorooctane sulfonic acid co-treated with Cellulose] results in increased expression of RUNDC3B mRNA (PMID 36331819)
- [perfluorooctane sulfonic acid co-treated with Pectins] results in increased expression of RUNDC3B mRNA (PMID 36331819)
- [perfluorooctane sulfonic acid co-treated with Cellulose] results in increased expression of RUNX1 mRNA (PMID 36331819)
- [perfluorooctane sulfonic acid co-treated with Inulin] results in increased expression of RUSC1 mRNA (PMID 36331819)
- [perfluorooctane sulfonic acid co-treated with Pectins] results in increased expression of RUSC1 mRNA (PMID 36331819)
- [perfluorooctane sulfonic acid co-treated with Cellulose] results in decreased expression of RUSC2 mRNA (PMID 36331819)
- [perfluorooctane sulfonic acid co-treated with Pectins] results in decreased expression of RUSC2 mRNA (PMID 36331819)
- [perfluorooctane sulfonic acid co-treated with Cellulose] results in increased expression of RUVBL1 mRNA (PMID 36331819)
- [perfluorooctane sulfonic acid co-treated with Cellulose] results in increased expression of RUVBL2 mRNA (PMID 36331819)
- [perfluorooctane sulfonic acid co-treated with Cellulose] results in increased expression of RWDD1 mRNA (PMID 36331819)
- [perfluorooctane sulfonic acid co-treated with Cellulose] results in decreased expression of RXRA mRNA (PMID 36331819)
- [perfluorooctane sulfonic acid co-treated with Inulin] results in decreased expression of RXRA mRNA (PMID 36331819)
- [perfluorooctane sulfonic acid co-treated with Pectins] results in decreased expression of RXRA mRNA (PMID 36331819)
- [perfluorooctane sulfonic acid co-treated with Inulin] results in decreased expression of RXRB mRNA (PMID 36331819)
- [perfluorooctane sulfonic acid co-treated with Cellulose] results in increased expression of RXRG mRNA (PMID 36331819)
- [perfluorooctane sulfonic acid co-treated with Pectins] results in decreased expression of RYBP mRNA (PMID 36331819)
- [perfluorooctane sulfonic acid co-treated with Cellulose] results in increased expression of S100A10 mRNA (PMID 36331819)
- [perfluorooctane sulfonic acid co-treated with Pectins] results in increased expression of S100A10 mRNA (PMID 36331819)
- [perfluorooctane sulfonic acid co-treated with Cellulose] results in increased expression of S100A11 mRNA (PMID 36331819)
